Cenpb (MGI:MGI:88376)
Organism: Mus musculus
Type: Gene Ontology causal activity model

Other statements:
- Cenpb (located in chromosome, centromeric region) [PMID 11084331]
- Cenpb (located in condensed chromosome, centromeric region) [PMID 15242786]
- Cenpb (located in pericentric heterochromatin) [PMID 15242786]